One subsystem of Haecon_GEMv05, a genome-scale metabolic model of Haemonchus contortus: 18 reactions and 10 genes.

1. MAR03275, EC 1.3.8.7, 1.3.8.8, 1.3.8.9, 1.3.99.-
   FAD + linoleoyl-CoA -> FADH2 + trans,cis,cis-2,9,12-octadecatrienoyl-CoA  (mitochondria)
   Genes: V3C99_001197 or V3C99_013637
   Evidence: PMID 8973539, 10407780, 11356167
   Note: Harpers illustrated Biochemistry (2009) 28th edition page 242, ISBN:9781282335806

2. MAR03277, EC 4.2.1.17
   H2O + trans,cis,cis-2,9,12-octadecatrienoyl-CoA -> (3S)-3-hydroxylinoleoyl-CoA  (mitochondria)
   Genes: V3C99_005832
   Evidence: PMID 9920399, 10407780, 7923814, 9568246
   Note: Harpers illustrated Biochemistry (2009) 28th edition page 242, ISBN:9781282335806

3. MAR03278, EC 1.1.1.35, 1.1.1.211
   (3S)-3-hydroxylinoleoyl-CoA + NAD+ -> 3-oxolinoleoyl-CoA + H+ + NADH  (mitochondria)
   Genes: V3C99_005832 and V3C99_009075 and V3C99_018939
   Evidence: PMID 7846063
   Note: Harpers illustrated Biochemistry (2009) 28th edition page 242, ISBN:9781282335806

4. MAR03279, EC 2.3.1.16, 1.1.1.211
   3-oxolinoleoyl-CoA + CoA -> acetyl-CoA + cis,cis-palmito-7,10-dienoyl-CoA  (mitochondria)
   Genes: V3C99_000507 and V3C99_002456 and V3C99_005832
   Evidence: PMID 10407780, 9920399, 7923814, 9568246
   Note: Harpers illustrated Biochemistry (2009) 28th edition page 242, ISBN:9781282335806

5. MAR03280, EC 1.3.8.7, 1.3.8.8, 1.3.8.9, 1.3.99.-
   cis,cis-palmito-7,10-dienoyl-CoA + FAD -> FADH2 + trans,cis,cis-2,7,10-hexadecatrienoyl-CoA  (mitochondria)
   Genes: V3C99_001197 or V3C99_013637
   Evidence: PMID 8973539, 10407780, 11356167

6. MAR03281, EC 4.2.1.17
   H2O + trans,cis,cis-2,7,10-hexadecatrienoyl-CoA -> (3S)-3-hydroxy-cis,cis-palmito-7,10-dienoyl-CoA  (mitochondria)
   Genes: V3C99_005832
   Evidence: PMID 9920399, 9568246, 7923814, 10407780, 7775433

7. MAR03282, EC 1.1.1.35, 1.1.1.211
   (3S)-3-hydroxy-cis,cis-palmito-7,10-dienoyl-CoA + NAD+ -> 3-oxo-cis,cis-7,10-hexadecadienoyl-CoA + H+ + NADH  (mitochondria)
   Genes: V3C99_005832 and V3C99_009075 and V3C99_018939
   Evidence: PMID 10407780, 7775433

8. MAR03283, EC 2.3.1.16, 1.1.1.211
   3-oxo-cis,cis-7,10-hexadecadienoyl-CoA + CoA -> acetyl-CoA + cis,cis-myristo-5,8-dienoyl-CoA  (mitochondria)
   Genes: V3C99_000507 and V3C99_002456 and V3C99_005832
   Evidence: PMID 10407780, 9568246, 7923814, 9920399, 7775433

9. MAR03284, EC 1.3.8.7, 1.3.8.8, 1.3.8.9, 1.3.99.-
   cis,cis-myristo-5,8-dienoyl-CoA + FAD -> FADH2 + trans-2-cis,cis-5,8-tetradecatrienoyl-CoA  (mitochondria)
   Genes: V3C99_001197 or V3C99_013637
   Evidence: PMID 8973539, 10407780, 11356167

10. MAR03285, EC 4.2.1.17
   H2O + trans-2-cis,cis-5,8-tetradecatrienoyl-CoA -> 3(S)-hydroxy-(5Z,8Z)-tetradecadienoyl-CoA  (mitochondria)
   Genes: V3C99_005832

11. MAR03286, EC 1.1.1.35, 1.1.1.211
   3(S)-hydroxy-(5Z,8Z)-tetradecadienoyl-CoA + NAD+ -> 3-oxo-cis,cis-5,8-tetradecadienoyl-CoA + H+ + NADH  (mitochondria)
   Genes: V3C99_005832 and V3C99_009075 and V3C99_018939

12. MAR03287, EC 2.3.1.16, 1.1.1.211
   3-oxo-cis,cis-5,8-tetradecadienoyl-CoA + CoA -> acetyl-CoA + cis,cis-3,6-dodecadienoyl-CoA  (mitochondria)
   Genes: V3C99_000507 and V3C99_002456 and V3C99_005832

13. cis,cis-3,6-Dodecadienoyl-CoA delta3-cis-delta2-trans-isomerase, EC 5.3.3.8, 5.3.3.-
   cis,cis-3,6-dodecadienoyl-CoA -> trans,cis-lauro-2,6-dienoyl-CoA  (mitochondria)
   Genes: V3C99_011883 or V3C99_013502
   Evidence: PMID 10407780

14. MAR03290, EC 4.2.1.17
   H2O + trans,cis-lauro-2,6-dienoyl-CoA -> (3S)-3-hydroxydodec-cis-6-enoyl-CoA  (mitochondria)
   Genes: V3C99_004001 or V3C99_005832
   Evidence: PMID 9920399, 10407780, 7923814, 9568246

15. MAR03292, EC 1.1.1.35, 1.1.1.211
   (3S)-3-hydroxydodec-cis-6-enoyl-CoA + NAD+ -> 3-oxolaur-6-cis-enoyl-CoA + H+ + NADH  (mitochondria)
   Genes: V3C99_005832 and V3C99_009075 and V3C99_018939

16. MAR03293, EC 2.3.1.16, 1.1.1.211
   3-oxolaur-6-cis-enoyl-CoA + CoA -> 4-cis-decenoyl-CoA + acetyl-CoA  (mitochondria)
   Genes: V3C99_000507 and V3C99_002456 and V3C99_005832
   Evidence: PMID 7923814, 9920399, 10407780, 9568246

17. MAR03294, EC 1.3.8.7, 1.3.8.8, 1.3.8.9, 1.3.99.-
   4-cis-decenoyl-CoA + FAD -> 2-trans-4-cis-decadienoyl-CoA + FADH2  (mitochondria)
   Genes: V3C99_001197 or V3C99_013637
   Evidence: PMID 8973539, 10407780, 11356167

18. MAR03298, EC 5.3.3.8
   (2E)-decenoyl-CoA <-> trans-3-decenoyl-CoA  (mitochondria)
   Genes: V3C99_013502
   Evidence: PMID 11356164, 7775433

Genes: V3C99_001197, V3C99_013637, V3C99_005832, V3C99_009075, V3C99_018939, V3C99_000507, V3C99_002456, V3C99_011883, V3C99_013502, V3C99_004001

Subsystem: Beta oxidation of di-unsaturated fatty acids (n-6) (mitochondrial)